Eukaryotic peptide chain release factor GTP-binding subunit ERF3B (gene GSPT2, UniProt Q8IYD1, HMDBP08383); also called Eukaryotic peptide chain release factor subunit 3b, G1 to S phase transition protein 2 homolog, eRF3b

Organism: Homo sapiens
EC: 3.6.5.-
Location: Cytoplasm (Probable)
General function: Involved in GTPase activity
Specific function: Involved in translation termination in response to the termination codons UAA, UAG and UGA. May play a role as a potent stimulator of the release factor activity of ETF1. Exhibits GTPase activity, which is ribosome- and ETF1-dependent. May play a role in cell cycle progression
Domains: GTP_EFTU (PF00009), GTP_EFTU_D2 (PF03144), GTP_EFTU_D3 (PF03143), PAM2 (PF07145)

Associated metabolites
Guanosine triphosphate

Gene Ontology
Function: nucleotide binding; gtpase activity; gtp binding; guanyl ribonucleotide binding; guanyl nucleotide binding; nucleoside-triphosphatase activity; purine nucleotide binding; pyrophosphatase activity; hydrolase activity, acting on acid anhydrides, in phosphorus-containing anhydrides; hydrolase activity, acting on acid anhydrides; hydrolase activity; catalytic activity; binding

References
PMID 14702039, PMID 15489334, PMID 19608861, PMID 15772651, PMID 19417104, PMID 11524954, PMID 15987998, PMID 16721809, PMID 17562865